Caption: MVA, MVAL, and representative naturally occurring downstream compounds of the MVA pathway
Paper: Advances in microbial mevalonolactone production: from fermentative mevalonate accumulation to downstream lactonization. Hao Tang, et al. Eng Microbiol. 2026 Mar;6(1). PMC13064465, F1
Pathway figure: Advances in microbial mevalonolactone production: from fermentative mevalonate accumulation to downstream lactonization
